Possible Homo sapiens genes, matched automatically to the figure's text: IL11, IL11RA, STAT3

Caption: IL-11 secreted from CAF induced by cisplatin can activate IL-11Rα/STAT3 signaling pathway in lung adenocarcinoma cells. The phosphorylation of STAT3 could upregulate the expression of anti-apoptotic protein Bcl-2 and Survivin.
Paper: Cancer-associated fibroblasts treated with cisplatin facilitates chemoresistance of lung adenocarcinoma through IL-11/IL-11R/STAT3 signaling pathway. Leilei Tao, et al. Sci Rep. 2016;6:38408. PMC5138853, F6
Pathway figure: Cancer-associated fibroblasts treated with cisplatin facilitates chemoresistance of lung adenocarcinoma through IL-11/IL-11R/STAT3 signaling pathway
